Description of the calcium-calcineurin signaling pathway in fungal cells
Components of the Calcium-Calcineurin Signaling Pathway in Fungal Cells and Their Potential as Antifungal Targets. Shuyuan Liu, et al. Eukaryot Cell. 2015 Apr;14(4):324-334. PMC4385803, FIG 1

Description of the calcium-calcineurin signaling pathway in fungal cells. When external stresses are encountered, the plasma membrane Ca2+ influx system (HACS and LACS) is activated, resulting in a rapid influx of Ca2+. Transient increases in intracellular Ca2+ concentrations may also be due to secretion from internal compartments. The increased Ca2+ concentrations are sensed by CaM, and three calcium ions bind to CaM; then, Ca2+-calmodulin specifically binds to subunit A of CN and, simultaneously, Ca2+ binds to the high-affinity Ca2+-binding sites on the B subunit of CN, leading to its activation. Activated CN acts on its downstream targets CRZ1 and PRZ1, inducing their dephosphorylation and translocation from cytoplasm to nucleus. Calcineurin-PRZ1/CRZ1 signaling induces the expression of a set of Ca2+/CN-dependent target genes, including PMC1, PMR1, and PMR2. Subsequently, the intracellular Ca2+ concentration is reduced to basal levels, attributed to the uptake of Ca2+ by organelles. CaM, calmodulin; CN, calcineurin; ER, endoplasmic reticulum; LACS, low-affinity Ca2+ influx system; HACS, high-affinity Ca2+ influx system.
